Automatic matches of the figure's words to Homo sapiens gene names (unchecked): FGFR1, PTEN, FOS, JUN, MTOR

Caption: A scientific diagram illustrating the mechanism of FGFR1 signaling, showing key pathways like PI3K-Akt-mTOR and RAS-RAF-MEK-MAPK for cell survival and proliferation. Adapted with permission from [https://sciencefeatured.com/2024/11/28/a-drug-candidate-an-anti-fgfr1-humanized-antibody-offers-fresh-approach-to-battling-aggressive-lung-cancer/], cited 2025 May 10, © 2021 Science Featured is an entity of Science Bridges, a non-profit Canadian corporation
Paper: Future perspectives: targeting fibroblast growth factor receptor 1 to enhance the efficacy of immunotherapy. Ilya Tsimafeyeu, et al. Explor Target Antitumor Ther. 2025;6(NA). PMC12179639, F1
Pathway figure: Scientific diagram illustrating the mechanism of FGFR1 signaling, showing key pathways like PI3K-Akt-mTOR and RAS-RAF-MEK-MAPK for cell survival and proliferation
